Ortholog: high-affinity gluconate transporter
KEGG ortholog K16321
Symbol: gntP

Functional classification
KEGG Orthology (KO) > Brite Hierarchies > Protein families: signaling and cellular processes > Transporters
Transporters > Other transporters > Electrochemical potential-driven transporters

Genes in model organisms
Escherichia coli K-12 MG1655: gntP

Cross-references
COG: COG2610
GO: 0015128
TC: 2.A.8.1.3

References
Bates Utz C et al. GntP is the Escherichia coli Fructuronic acid transporter and belongs to the UxuR regulon. J Bacteriol 186:7690-6 (2004) PMID:15516583
